Caption: Axonal degenerative mechanisms via the nicotinamide adenine dinucleotide (NAD+) signalling pathway and sterile alpha- and T1R-motif containing 1 (SARM1) activation. Damage or insults to axons decreases the availability of nicotinamide mononucleotide adenyltransferase 2 (NMNAT2) at terminal nerve endings due to decreased axonal transport and high turnover rates. The increase in nicotinamide mononucleotide (NMN) and/or decrease in NAD+ triggers SARM1 activation, the executor of axonal degeneration through downstream pathways including calcium influx and the mitogen-activated kinase (MAPK) pathways. Other precursors of NAD+ or forms of vitamin B3 have also been implicated including nicotinamide riboside (metabolised into NMN by nicotinamide riboside kinase (NRK)) and nicotinic acid riboside (metabolised into nicotinic acid mononucleotide (NAMN) by nicotinamide phosphoribosyltransferase (NAMPT)).
Paper: Current and Emerging Pharmacotherapeutic Interventions for the Treatment of Peripheral Nerve Disorders. Jeremy Chung Bo Chiang, et al. Pharmaceuticals (Basel). 2022 May;15(5):607. PMC9144529, F4
Pathway figure: Current and Emerging Pharmacotherapeutic Interventions for the Treatment of Peripheral Nerve Disorders
